Curated chemical-gene interactions, Comparative Toxicogenomics Database
Organism: Homo sapiens

The compound affects the expression of mRNA:
- ABCC3, ACO1, ACTR2, ALB, APP, CD68, CEBPD, CLN6, CP, CSNK2B, DKC1, FAIM2, FCMR, GDI2, GTF2A2, H19, HSPA8, HSPE1, IGFBP3, IRF1, JUN, LDHA, LGTN, MAP1B, MS4A6A, PNPLA2, POLR2C, POLR2E, PSMD5, RAB1A, RABGGTB, RAD21, RARA, RBBP8, RHOA, RNF13, SH3BP5, SLA, ST13, TCF7L2, TLK2, TPT1, TRAP1, TRF, TXNDC12, URGCP, USP16, ZNF3 (PMID 12915101)
- ACTB, AFAP1, AKR1C2, DCD, FASN, HSP90AA1, HSP90AB1, HSP90B1, HSPA1A, HSPA2, HSPA5, HSPA9, IDH1, KRT18, MYH7, NUDC, P4HB, PGK1, PPP1R13B, RNF128, RPH3AL, TRIP10, TWIST1, UTS2 (PMID 23828170)

The compound results in decreased expression of mRNA:
- APLP1, CLSPN, FANCB, H2AX, HRK, HSP90AB1, KAT2B, KLK3, PRAME, RBMX, TSC22D3 (PMID 23023193)
- EGFR, NRG1 (PMID 22210268)

The compound results in increased expression of mRNA:
- CAV1, FOSL2, MICA, PIM2, RUNX1, SLC7A6 (PMID 23023193)
- EIF3F (PMID 23828170)
- HSPA8 (PMID 12915101)

The compound affects the expression of protein:
- FASN, HSP90AB1, HSP90B1, HSPA5, HSPA8, KRT18, P4HB (PMID 23828170)

The compound results in increased expression of protein:
- BAD, BCL2L1 (PMID 22245127)
- BAX (PMID 22210268)
- MUC1 (PMID 25053108)
- UBE2E1 (PMID 16870173)

The compound results in increased phosphorylation of protein:
- EGFR, ERBB2, MAPK1, MAPK3 (PMID 25053108)

The compound results in decreased expression of protein:
- BCL2 (PMID 22210268)
- BCL2L1 (PMID 22245127)
- UBE2A (PMID 16870173)

The compound results in increased activity of protein:
- CASP3, CASP6, CASP9 (PMID 22245127)

The compound results in decreased ubiquitination of protein:
- H2AC20, H2BC26 (PMID 16870173)

The compound results in increased ubiquitination of protein:
- H2AC20, H2BC26 (PMID 16870173)

The compound results in decreased methylation of protein:
- H2BC26 (PMID 16870173)

The compound results in increased methylation of protein:
- H2BC26 (PMID 16870173)

Interactions in context:
- NFE2L2 protein inhibits the reaction [the compound results in increased expression of APLP1 mRNA] (PMID 23023193)
- Acetylcysteine inhibits the reaction [the compound results in increased expression of BAD protein] (PMID 22245127)
- Acetylcysteine inhibits the reaction [the compound results in increased expression of BAX protein] (PMID 22245127)
- Acetylcysteine inhibits the reaction [the compound results in decreased expression of BCL2 protein] (PMID 22245127)
- Acetylcysteine inhibits the reaction [the compound results in decreased expression of BCL2L1 protein] (PMID 22245127)
- Acetylcysteine inhibits the reaction [the compound results in increased expression of BCL2L1 protein] (PMID 22245127)
- [MUC1 mutant form results in increased susceptibility to the compound] which results in increased cleavage of CASP3 protein (PMID 25053108)
- NFE2L2 protein inhibits the reaction [the compound results in increased expression of CAV1 mRNA] (PMID 23023193)
- NFE2L2 protein inhibits the reaction [the compound results in increased expression of CLSPN mRNA] (PMID 23023193)
- MUC1 mutant form inhibits the reaction [the compound results in increased phosphorylation of EGFR protein] (PMID 25053108)
- the compound results in decreased expression of and results in decreased phosphorylation of EGFR protein (PMID 22210268)
- NFE2L2 protein inhibits the reaction [the compound results in increased expression of FANCB mRNA] (PMID 23023193)
- NFE2L2 protein inhibits the reaction [the compound results in increased expression of FOSL2 mRNA] (PMID 23023193)
- NFE2L2 protein inhibits the reaction [the compound results in increased expression of H2AX mRNA] (PMID 23023193)
- NFE2L2 protein inhibits the reaction [the compound results in increased expression of HRK mRNA] (PMID 23023193)
- NFE2L2 protein inhibits the reaction [the compound results in increased expression of HSP90AB1 mRNA] (PMID 23023193)
- NFE2L2 protein inhibits the reaction [the compound results in increased expression of KAT2B mRNA] (PMID 23023193)
- NFE2L2 protein inhibits the reaction [the compound results in increased expression of KLK3 mRNA] (PMID 23023193)
- MUC1 mutant form inhibits the reaction [the compound results in increased phosphorylation of MAPK1 protein] (PMID 25053108)
- MUC1 mutant form inhibits the reaction [the compound results in increased phosphorylation of MAPK3 protein] (PMID 25053108)
- NFE2L2 protein inhibits the reaction [the compound results in increased expression of MICA mRNA] (PMID 23023193)
- MUC1 mutant form results in increased susceptibility to the compound (PMID 25053108)
- MUC1 protein affects the susceptibility to the compound (PMID 25053108)
- NFE2L2 protein inhibits the reaction [the compound results in increased expression of PIM2 mRNA] (PMID 23023193)
- NFE2L2 protein inhibits the reaction [the compound results in increased expression of PRAME mRNA] (PMID 23023193)
- NFE2L2 protein inhibits the reaction [the compound results in increased expression of RBMX mRNA] (PMID 23023193)
- NFE2L2 protein inhibits the reaction [the compound results in increased expression of RUNX1 mRNA] (PMID 23023193)
- NFE2L2 protein inhibits the reaction [the compound results in increased expression of SLC7A6 mRNA] (PMID 23023193)
- NFE2L2 protein inhibits the reaction [the compound results in increased expression of TSC22D3 mRNA] (PMID 23023193)
- NFE2L2 protein results in decreased susceptibility to the compound (PMID 23023193)
- the compound results in decreased expression of and results in decreased phosphorylation of NRG1 protein (PMID 22210268)

Effects on cell and tissue processes:
- [2-(2-amino-3-methoxyphenyl)-4H-1-benzopyran-4-one co-treated with the compound] results in increased apoptotic DNA fragmentation, in Lung, Cell Line (PMID 25053108)
- [MUC1 mutant form results in increased susceptibility to the compound] which results in increased apoptotic DNA fragmentation, in Lung, Cell Line (PMID 25053108)
- the compound results in increased apoptotic process, in Lung, Cell Line, Tumor (PMID 25053108)
- [MUC1 mutant form results in increased susceptibility to the compound] which results in increased cell death, in Lung, Cell Line (PMID 25053108)

Compound: nickel acetate (MeSH C119536)
